OptFlux repository model iTT548: Methane metabolism
Organism: an organism that the file does not name
2 reactions and 2 genes.

reaction | equation | compartment | EC | gene rule | PMID
R525: 5,10-methylenetetrahydromethanopterin:glycine hydroxymethyltransferase | L-Serine + 5,6,7,8-Tetrahydromethanopterin (H4MPT) → Glycine + H2O + 5,10-Methylenetetrahydromethanopterin | cytoplasm | 2.1.2.1 | TTC1160 | -
R526: (R)-2-phospho-3-sulfolactate phosphohydrolase | H2O + (2R)-O-Phospho-3-sulfolactate ⇌ Orthophosphate + (2R)-3-Sulfolactate | cytoplasm | 3.1.3.71 | TTC1073 | -